RHEA:73159: FMN(out) + NAD(+)(in) = FMN(in) + NAD(+)(out)

Left side:
- FMN [FMN(3−)] (outside): CHEBI:58210; formula C17H18N4O9P, charge -3; SMILES Cc1cc2nc3c(=O)[n-]c(=O)nc-3n(C[C@H](O)[C@H](O)[C@H](O)COP(=O)([O-])[O-])c2cc1C
- NAD(+) [NAD(1−)] (inside): CHEBI:57540; formula C21H26N7O14P2, charge -1; SMILES NC(=O)c1ccc[n+]([C@@H]2O[C@H](COP(=O)([O-])OP(=O)([O-])OC[C@H]3O[C@@H](n4cnc5c(N)ncnc54)[C@H](O)[C@@H]3O)[C@@H](O)[C@H]2O)c1
Right side:
- FMN [FMN(3−)] (inside): CHEBI:58210; formula C17H18N4O9P, charge -3; SMILES Cc1cc2nc3c(=O)[n-]c(=O)nc-3n(C[C@H](O)[C@H](O)[C@H](O)COP(=O)([O-])[O-])c2cc1C
- NAD(+) [NAD(1−)] (outside): CHEBI:57540; formula C21H26N7O14P2, charge -1; SMILES NC(=O)c1ccc[n+]([C@@H]2O[C@H](COP(=O)([O-])OP(=O)([O-])OC[C@H]3O[C@@H](n4cnc5c(N)ncnc54)[C@H](O)[C@@H]3O)[C@@H](O)[C@H]2O)c1
Reaction SMILES (left to right): CC1=C(C)C=C2C(=C1)/N=C1/C(=O)[N-]C(=O)N=C1N2C[C@H](O)[C@H](O)[C@H](O)COP(=O)([O-])[O-].NC(=O)C1=CC=C[N+]([C@@H]2O[C@H](COP(=O)([O-])OP(=O)([O-])OC[C@H]3O[C@@H](N4C=NC5=C4N=CN=C5N)[C@H](O)[C@@H]3O)[C@@H](O)[C@H]2O)=C1>>CC1=C(C)C=C2C(=C1)/N=C1/C(=O)[N-]C(=O)N=C1N2C[C@H](O)[C@H](O)[C@H](O)COP(=O)([O-])[O-].NC(=O)C1=CC=C[N+]([C@@H]2O[C@H](COP(=O)([O-])OP(=O)([O-])OC[C@H]3O[C@@H](N4C=NC5=C4N=CN=C5N)[C@H](O)[C@@H]3O)[C@@H](O)[C@H]2O)=C1
Status: approved, transport across a membrane, chemically balanced.
Comment: According to PMID:22185573, it is not clear if the antiporter activity is affected by the membrane potential or by the proton electrochemical gradient.

Enzymes curated in Swiss-Prot (2 proteins, 2 organisms):
- Homo sapiens (Human): SLC25A17, Peroxisomal membrane protein PMP34 (O43808; experimental; PMID:22185573)
- Mus musculus (Mouse): Slc25a17, Peroxisomal membrane protein PMP34 (O70579; by similarity)

Literature: PMID:22185573
